Graphic image representation of the possible mechanisms of lung inflammation in COPD involving purinergic signaling pathway
Imbalance in the Expression of Genes Associated with Purinergic Signalling in the Lung and Systemic Arteries of COPD Patients. Oriol Careta, et al. Sci Rep. 2019;9:2796. PMC6391454, Figure 4

Graphic image representation of the possible mechanisms of lung inflammation in COPD involving purinergic signaling pathway. See text for details and further information (second paragraph of the discussion section). Pro-inflammatory molecules: ATP and derivates (dark and light blue and pink circles). Anti-inflammatory molecules: adenosine (yellow square). The figure was created using Servier Medical Art according to a Creative Commons Attribution 3.0 Unported License guidelines 3.0 (https://creativecommons.org/licenses/by/3.0/). Simplification and colour changes were made to the original cartoons.

Automatic matches of the figure's words to Homo sapiens gene names (unchecked): ENPP1, ADO, ADA, ENTPD1, ENTPD3, ENTPD2, COPD
